A mathematical model

Component Environment
  values: F = 96485 C per mole, K_o = 5.4 mM, Ca_o = 1.8 mM, Na_o = 140 mM, Cl_o = 100 mM, FonRT = 0.0374359 per mV, tissue = 0
Component cell
  values: V = -85.7818 mV, l = 0.01 cm, a = 0.0011 cm, stim_offset = 0 ms, stim_period = 1000 ms, stim_duration = 3 ms, stim_amplitude = -20 uA per uF
  vcell = 1000 * pi * a * a * l
  ageo = 2 * pi * a * a + 2 * pi * a * l
  Acap = ageo * 2
  vmyo = vcell * 0.68
  vmito = vcell * 0.26
  vsr = vcell * 0.06
  vnsr = vcell * 0.0552
  vjsr = vcell * 0.0048
  vss = vcell * 0.02
  AF = Acap / F
  past = floor(time / stim_period) * stim_period
  i_Stim = {stim_amplitude if time - past >= stim_offset and time - past <= stim_offset + stim_duration; otherwise 0}
  caiont = ICaL + ICab + IpCa - 2 * INaCa
  naiont = INa + 3 * INaCa + 3 * INaK + INal
  kiont = IKr + IKs + IK1 + IKp - 2 * INaK + Ito + 0.5 * i_Stim
  clont = IClb + Ito2 + 0.5 * i_Stim
  d(V)/dtime = -(naiont + kiont + caiont + clont)
Component INa
  values: GNa_max = 11.5 mS per uF, H = 0.987318, m = 0.00135654, J = 0.991925
  GNa = {GNa_max if tissue = 0; otherwise 4 * GNa_max}
  gNa = GNa * m * m * m * H * J
  INa = gNa * (V - ENa)
  ah = {0 if V >= -40; otherwise 0.135 * exp((80 + V) / (-6.8))}
  aj = {0 if V >= -40; otherwise ((-127140) * exp(0.2444 * V) - 3.474e-05 * exp((-0.04391) * V)) * 1 * (V + 37.78) / (1 + exp(0.311 * (V + 79.23)))}
  bh = {1 / (0.13 * (1 + exp((V + 10.66) / (-11.1)))) if V >= -40; otherwise 3.56 * exp(0.079 * V) + 310000 * exp(0.35 * V)}
  bj = {0.3 * exp((-2.535e-07) * V) / (1 + exp((-0.1) * (V + 32))) if V >= -40; otherwise 0.1212 * exp((-0.01052) * V) / (1 + exp((-0.1378) * (V + 40.14)))}
  am = 0.32 * 1 * (V + 47.13) / (1 - exp((-0.1) * (V + 47.13)))
  bm = 0.08 * exp((-V) / 11)
  d(H)/dtime = ah * (1 - H) - bh * H
  d(m)/dtime = am * (1 - m) - bm * m
  d(J)/dtime = aj * (1 - J) - bj * J
Component ICaL
  values: d = 1.64013e-06, dp = 8.98231, f = 0.999962, fca = 0.978366, fca2 = 0.893053, f2 = 0.992235, pca = 0.000243 L per F ms, gacai = 1, gacao = 0.341
  ibarca = pca * 4 * (V - 15) * F * FonRT * (gacai * Ca_ss * exp(2 * (V - 15) * FonRT) - gacao * Ca_o) / (exp(2 * (V - 15) * FonRT) - 1)
  ICaL = {d^dp * f * f2 * fca * fca2 * ibarca if tissue = 0; otherwise d * f * f2 * fca * fca2 * ibarca}
  dss = 1 / (1 + exp((-(V - 4)) / 6.74))
  taud = 0.59 + 0.8 * exp(0.052 * (V + 13)) / (1 + exp(0.132 * (V + 13)))
  fss = 0.7 / (1 + exp((V + 17.12) / 7)) + 0.3
  f2ss = 0.77 / (1 + exp((V + 17.12) / 7)) + 0.23
  tauf = 1 / (0.2411 * exp(-(0.045 * (V - 9.6914))^2) + 0.0529)
  tauf2 = 1 / (0.0423 * exp(-(0.059 * (V - 18.5726))^2) + 0.0054)
  dpss = 9 - 8 / (1 + exp((-(V + 65)) / 3.4))
  fcass = 0.3 / (1 - ICaL / 0.05) + 0.55 / (1 + Ca_ss / 0.003) + 0.15
  fca2ss = 1 / (1 - ICaL / 0.01)
  taufca = 10 * CaMKactive / (0.15 + CaMKactive) + 1 / (1 + Ca_ss / 0.003) + 0.5
  taufca2 = 300 / (1 + exp((-ICaL - 0.175) / 0.04)) + 125
  d(d)/dtime = (dss - d) / taud
  d(dp)/dtime = (dpss - dp) / 10
  d(f)/dtime = (fss - f) / tauf
  d(f2)/dtime = (f2ss - f2) / tauf2
  d(fca)/dtime = (fcass - fca) / taufca
  d(fca2)/dtime = (fca2ss - fca2) / taufca2
Component IK1
  values: gK1_max = 0.5 mS per uF
  ak1 = 1.02 / (1 + exp(0.2385 * (V - EK - 59.215)))
  bk1 = (0.49124 * exp(0.08032 * (V - EK + 5.476)) + 1 * exp(0.06175 * (V - EK - 594.31))) / (1 + exp((-0.5143) * (V - EK + 4.753)))
  IK1 = gK1_max * sqrt(K_o / 5.4) * ak1 / (ak1 + bk1) * (V - EK)
Component IKr
  values: xr = 7.24074e-06, gkr_max = 0.0138542 mS per uF
  gkr = gkr_max * sqrt(K_o / 5.4)
  r = 1 / (1 + exp((V + 10) / 15.4))
  IKr = gkr * xr * r * (V - EK)
  xrss = 1 / (1 + exp((-(V + 10.085)) / 4.25))
  tauxr = 1 / (0.0006 * (V - 1.7384) / (1 - exp((-0.136) * (V - 1.7384))) + 0.0003 * (V + 38.3608) / (exp(0.1522 * (V + 38.3608)) - 1))
  d(xr)/dtime = (xrss - xr) / tauxr
Component IKs
  values: xs1 = 0.0198831, xs2 = 0.0198907, gks_max = 0.0248975 mS per uF
  gks = gks_max * (1 + 0.6 / (1 + (3.8e-05 / Ca_i)^1.4))
  xss = 1 / (1 + exp((-(V - 10.5)) / 24.7))
  tauxs = 1 / (7.61e-05 * (V + 44.6) / (1 - exp((-9.97) * (V + 44.6))) + 0.00036 * (V - 0.55) / (exp(0.128 * (V - 0.55)) - 1))
  IKs = gks * xs1 * xs2 * (V - EKs)
  d(xs1)/dtime = (xss - xs1) / tauxs
  d(xs2)/dtime = (xss - xs2) / tauxs / 2
Component Ito
  values: gitodv = 0.19 mS per uF, ydv = 0.0139708, ydv2 = 0.999965, zdv = 0.829206
  rv = exp(V / 300)
  ay = 25 * exp((V - 40) / 25) / (1 + exp((V - 40) / 25))
  by = 25 * exp((-(V + 90)) / 25) / (1 + exp((-(V + 90)) / 25))
  ay2 = 0.03 / (1 + exp((V + 60) / 5))
  by2 = 0.2 * exp((V + 25) / 5) / (1 + exp((V + 25) / 5))
  ay3 = 0.0039 / (1 + exp((V + 63) / 5))
  by3 = 0.1 * exp((V + 25) / 5) / (1 + exp((V + 25) / 5))
  Ito = gitodv * ydv^3 * ydv2 * zdv * rv * (V - EK)
  d(ydv)/dtime = ay * (1 - ydv) - by * ydv
  d(ydv2)/dtime = ay2 * (1 - ydv2) - by2 * ydv2
  d(zdv)/dtime = ay3 * (1 - zdv) - by3 * zdv
Component INaK
  values: kmnai = 10 mM, kmko = 1.5 mM, ibarnak = 0.61875 uA per uF
  sigma = (exp(Na_o / 67.3) - 1) / 7
  fnak = 1 / (1 + 0.1245 * exp((-0.1) * V * FonRT) + 0.0365 * sigma * exp((-V) * FonRT))
  INaK = ibarnak * fnak * 1 / (1 + (kmnai / Na_i)^2) * K_o / (K_o + kmko)
Component INaCa
  values: KmCa = 0.000125 mM, NCXmax = 4.5 uA per uF, ksat = 0.27, eta = 0.35, KmNai = 12.3 mM, KmNao = 87.5 mM, KmCai = 0.0036 mM, KmCao = 1.3 mM
  ca_i_NaCa = 1.5 * Ca_i
  allo = 1 / (1 + (KmCa / ca_i_NaCa)^2)
  num = Na_i^3 * Ca_o * exp(eta * V * FonRT) - Na_o^3 * ca_i_NaCa * exp((eta - 1) * V * FonRT)
  denom1 = 1 + ksat * exp((eta - 1) * V * FonRT)
  denom2 = KmCao * Na_i^3 + KmNao^3 * ca_i_NaCa + KmNai^3 * Ca_o * (1 + ca_i_NaCa / KmCai)
  denom3 = KmCai * Na_o^3 * (1 + (Na_i / KmNai)^3) + Na_i^3 * Ca_o + Na_o^3 * ca_i_NaCa
  INaCa = NCXmax * allo * num / (denom1 * (denom2 + denom3))
Component IKp
  IKp = 0.00276 * (V - EK) / (1 + exp((7.488 - V) / 5.98))
Component IpCa
  values: ibarpca = 0.0575 uA per uF, kmpca = 0.0005 mM
  IpCa = ibarpca * Ca_i / (kmpca + Ca_i)
Component ICab
  ICab = 1.99508e-07 * 4 * V * F * FonRT * (Ca_i * exp(2 * V * FonRT) - 0.341 * Ca_o) / (exp(2 * V * FonRT) - 1)
Component Ito2
  values: PCl = 4e-07 L per F ms, AA = 0.000816605, Kmto2 = 0.1502 mM
  Ito2_max = PCl * V * F * FonRT * (Cl_i - Cl_o * exp(V * FonRT)) / (1 - exp(V * FonRT))
  AAss = 1 / (1 + Kmto2 / Ca_ss)
  Ito2 = Ito2_max * AA
  d(AA)/dtime = (AAss - AA) / 1
Component IClb
  values: GClb = 0.000225 mS per uF
  IClb = GClb * (V - ECl)
Component INal
  values: GNaL = 0.0065 mS per uF, mL = 0.00135654, hL = 0.261307
  INal = GNaL * mL^3 * hL * (V - ENa)
  amL = 0.32 * 1 * (V + 47.13) / (1 - exp((-0.1) * (V + 47.13)))
  bmL = 0.08 * exp((-V) / 11)
  hLss = 1 / (1 + exp((V + 91) / 6.1))
  d(mL)/dtime = amL * (1 - mL) - bmL * mL
  d(hL)/dtime = (hLss - hL) / 600
Component reversal_potentials
  values: prnak = 0.01833
  ENa = ln(Na_o / Na_i) / FonRT
  EK = ln(K_o / K_i) / FonRT
  EKs = ln((K_o + prnak * Na_o) / (K_i + prnak * Na_i)) / FonRT
  ECl = (-ln(Cl_o / Cl_i)) / FonRT
Component Irel
  values: Grel_max = 3000 per ms, dtau_rel_max = 10 ms, CaMK0 = 0.05, Km = 0.0015 mM, KmCaMK = 0.15, CaMKtrap = 0.0211237, ro = 0, ri = 0.862667
  CaMKbound = CaMK0 * (1 - CaMKtrap) / (1 + Km / Ca_ss)
  CaMKactive = CaMKbound + CaMKtrap
  Grel = Grel_max * vg
  vg = {1 / (1 + exp((ibarca + 13) / 5)) if tissue = 0; otherwise 1}
  cafac = 1 / (1 + exp((ICaL + 0.05) / 0.015))
  dro_inf = Ca_jsr^1.9 / (Ca_jsr^1.9 + (49.28 * Ca_ss / (Ca_ss + 0.0028))^1.9)
  dtau_rel = dtau_rel_max * CaMKactive / (KmCaMK + CaMKactive)
  ross = dro_inf / ((1 / ICaL)^2 + 1)
  riss = 1 / (1 + exp((Ca_ss - 0.0004 + 0.002 * cafac) / 2.5e-05))
  tauri = 3 + dtau_rel + (350 - dtau_rel) / (1 + exp((Ca_ss - 0.003 + 0.003 * cafac) / 0.0002))
  irelcicr = Grel * ro * ri * (Ca_jsr - Ca_ss)
  d(ro)/dtime = (ross - ro) / 3
  d(ri)/dtime = (riss - ri) / tauri
  d(CaMKtrap)/dtime = 0.05 * CaMKactive * (CaMKactive - CaMKtrap) - 0.00068 * CaMKtrap
Component Iup_Ileak
  values: dKmPLBmax = 0.00017 mM, dJupmax = 0.75, iupmax = 0.004375 mM per ms, Kmup = 0.00092 mM, nsrmax = 15 mM
  dKmPLB = dKmPLBmax * CaMKactive / (KmCaMK + CaMKactive)
  dJup = dJupmax * CaMKactive / (KmCaMK + CaMKactive)
  iup = (dJup + 1) * iupmax * Ca_i / (Ca_i + Kmup - dKmPLB)
  ileak = iupmax * Ca_nsr / nsrmax
Component Idiff_Itr
  idiff = (Ca_ss - Ca_i) / 0.2
  itr = (Ca_nsr - Ca_jsr) / 120
Component Na
  values: Na_i = 12.9724 mM, CTNaClmax = 9.8443e-06 mM per ms
  CTNaCl = CTNaClmax * (ENa - ECl)^4 / ((ENa - ECl)^4 + 87.8251^4)
  d(Na_i)/dtime = (-naiont) * AF / vmyo + CTNaCl
Component K
  values: K_i = 135.47 mM, CTKClmax = 7.0756e-06 mM per ms
  CTKCl = CTKClmax * (EK - ECl) / (EK - ECl + 87.8251)
  d(K_i)/dtime = (-kiont) * AF / vmyo + CTKCl
Component Cl
  values: Cl_i = 15.5921 mM
  d(Cl_i)/dtime = clont * AF / vmyo + CTNaCl + CTKCl
Component Ca
  values: Ca_i = 0.000121317 mM, Ca_jsr = 1.73758 mM, Ca_nsr = 1.83282 mM, Ca_ss = 0.000122713 mM, kmt = 0.0005 mM, kmc = 0.00238 mM, tbar = 0.07 mM, cbar = 0.05 mM, kmcsqn = 0.8 mM, csqnbar = 10 mM, BSRmax = 0.047 mM, KmBSR = 0.00087 mM, BSLmax = 1.124 mM, KmBSL = 0.0087 mM
  d(Ca_i)/dtime = bmyo * ((-(ICab + IpCa - 2 * INaCa)) * AF / (vmyo * 2) + (ileak - iup) * vnsr / vmyo + idiff * vss / vmyo)
  d(Ca_ss)/dtime = bss * ((-ICaL) * AF / (vss * 2) + irelcicr * vjsr / vss - idiff)
  d(Ca_nsr)/dtime = iup - itr * vjsr / vnsr - ileak
  d(Ca_jsr)/dtime = bcsqn * (itr - irelcicr)
  bcsqn = 1 / (1 + kmcsqn * csqnbar / (Ca_jsr + kmcsqn)^2)
  bmyo = 1 / (1 + cbar * kmc / (Ca_i + kmc)^2 + kmt * tbar / (Ca_i + kmt)^2)
  bss = 1 / (1 + BSRmax * KmBSR / (KmBSR + Ca_ss)^2 + BSLmax * KmBSL / (KmBSL + Ca_ss)^2)

This is Model Status (CellML model, repository Chaste/cellml).

Publication: PMID 17915298

This CellML model represents the ventricular epicardial cell. The model has been checked in both COR and PCEnv and it runs to recreate the published results. The units have been checked and they balance. As with the CellML version of the Hund and Rudy 2004 model, on which this particular model is based, a stimulus protocol has been added to allow the model to simulate action potentials for 5 seconds. The parameter 'tissue' has been added to switch between the original (default value 0) and 'tissue' (any other value, for example 1) models.
ABSTRACT: We have constructed computational models of canine ventricular cells and tissues, ultimately combining detailed tissue architecture and heterogeneous transmural electrophysiology. The heterogeneity is introduced by modifying the Hund-Rudy canine cell model in order to reproduce experimentally reported electrophysiological properties of endocardial, midmyocardial (M) and epicardial cells. These models are validated against experimental data for individual ionic current and action potential characteristics, and their rate dependencies. 1D and 3D heterogeneous virtual tissues are constructed, with detailed tissue architecture (anisotropy and orthotropy, due to fibre orientation and sheet structure) of the left ventricular wall wedge extracted from a diffusion tensor imaging data set. The models are used to study the effects of tissue heterogeneity and class III drugs on transmural propagation and tissue vulnerability to re-entry. We have determined relationships between the transmural dispersion of action potential duration (APD) and the vulnerable window in the 1D virtual ventricular wall, and demonstrated how changes in the transmural heterogeneity, and hence tissue vulnerability, can lead to generation of re-entry in the 3D ventricular wedge. Two class III drugs with opposite qualitative effects on transmural APD heterogeneity are considered: d-sotalol that increases transmural APD dispersion, and amiodarone that decreases it. Simulations with the 1D virtual ventricular wall show that under d-sotalol conditions the vulnerable window is substantially wider compared to amiodarone conditions, primarily in the epicardial region where unidirectional conduction block persists until the adjacent M cells are fully repolarised. Further simulations with the 3D ventricular wedge have shown that ectopic stimulation of the epicardial region results in generation of sustained re-entry under d-sotalol conditions, but not under amiodarone conditions or in control. Again, APD increase in M cells was identified as the major contributor to tissue vulnerability--re-entry was initiated primarily due to ectopic excitation propagating around the unidirectional conduction block in the M cell region. This suggests an electrophysiological mechanism for the anti- and proarrhythmic effects of the class III drugs: the relative safety of amiodarone in comparison to d-sotalol can be explained by relatively low transmural APD dispersion, and hence, a narrow vulnerable window and low probability of re-entry in the tissue.
The original paper reference is cited below:
The canine virtual ventricular wall: a platform for dissecting pharmacological effects on propagation and arrhythmogenesis, Alan P. Benson, Oleg V. Aslanidi, Henggui Zhang and Arun V. Holden, 2008 Progress in Biophysics and Molecular Biology, 96, 187-208. PubMed ID: 17915298